2-dehydro-3-deoxyglucarate aldolase
EC 4.1.2.20
Class: Lyases > Carbon-carbon lyases > Aldehyde-lyases
Systematic name: 2-dehydro-3-deoxy-D-glucarate 2-hydroxy-3-oxopropanoate-lyase (pyruvate-forming)
Also called: 2-keto-3-deoxyglucarate aldolase; alpha-keto-beta-deoxy-D-glucarate aldolase; 2-dehydro-3-deoxy-D-glucarate tartronate-semialdehyde-lyase; 2-dehydro-3-deoxy-D-glucarate tartronate-semialdehyde-lyase (pyruvate-forming)

## Reaction
  2-dehydro-3-deoxy-D-glucarate = pyruvate + 2-hydroxy-3-oxopropanoate

## Reactions in KEGG
  5-Dehydro-4-deoxy-D-glucarate <=> Pyruvate + 2-Hydroxy-3-oxopropanoate (R02754)
  2-Hydroxy-3-oxopropanoate + Pyruvate <=> 2-Dehydro-3-deoxy-D-glucarate (R03277)

## Substrates
  2-dehydro-3-deoxy-D-glucarate

## Products
  pyruvate; 2-hydroxy-3-oxopropanoate

## Pathways
  Ascorbate and aldarate metabolism (map00053)
  Metabolic pathways (map01100)

## Orthologs
  2-dehydro-3-deoxyglucarate aldolase (garL, K01630): E. coli garL

## History
  EC 4.1.2.20 created 1961 as EC 4.1.2.8, transferred 1972 to EC 4.1.2.20

## References
  Fish DC and Blumenthal HJ. 2-Keto-3-deoxy-D-glucarate aldolase. Methods Enzymol 9:529-534 (1966)
